# YciT regulon

Organism: Escherichia coli K-12 MG1655
Source: RegulonDB 14.5
Regulator type: transcription factor
Targets: 4 genes (2 activated, 2 repressed, 0 both)
Site symmetry: inverted-repeat
Sequences: binding site in capitals, flanks in lower case

YciT was predicted to be a DeoR-type transcription factor using the Hidden Markov Model . DNA binding was probed by chromatin immunoprecipitation assays (ChIP-exo) . Consensus binding motif of YciT was found to be palindromic and approximately 16 nt: NTTTCANNTNAAANNN . Gene expression profile analysis of the wild-type strain and a yciT knockout strain using RNA-seq showed differential expression of a set of genes also identified by ChIP-exo (between others), indicating they are the direct regulatory targets of this transcription factor . RNA-seq studies and mutant phenotype analysis showed that YciT is involved in the control of osmolarity in E. coli . The deletion of the yciT gene did not affect significantly the growth in glucose, fructose, or sorbitol; however, in glucose and fructose the stationary phase was reached at an OD600 slightly lower than that for the wild-type strain . ciT belongs to the DeoR family of transcriptional regulators.

Regulated transcription units and genes:
- cusF: cusF, copper/silver export system periplasmic binding protein
    repressor, site acttatgtaaGCTCCTGGGGATTCACTCGCTTGTCGccttcctgca at -68.5 from the first gene; weak evidence (chip-exo evidence used in manual assertion; high-throughput rna-seq evidence). PMID 34428301
- rdcA: rdcA, regulator of diguanylate cyclase RdcA
    repressor, site tgattttagaCGACGATCGTTTTCATTTGAAAGGAAACGCAaaaagaaaat at -270.0 from the first gene; weak evidence (chip-exo evidence used in manual assertion; high-throughput rna-seq evidence). PMID 34428301
- bsmA: bsmA, DUF1471 domain-containing putative lipoprotein BsmA
    activator, site gttacgctttCGTCACGTTTTCATTCGAAAATCGCGTACCaggtaacaat at -68.5 from the first gene; weak evidence (chip-exo evidence used in manual assertion; high-throughput rna-seq evidence). PMID 34428301
- ybiY: ybiY, putative pyruvate formate-lyase activating enzyme YbiY
    activator, site gcgccttcacCGCAACAACGTCTGAAGTATCCAGATACagttccataa at -152.5 from the first gene; weak evidence (chip-exo evidence used in manual assertion; high-throughput rna-seq evidence). PMID 34428301

Encoded by: yciT
Also called: YciT; DeoT
Active forms: YciT
